Organism: Homo sapiens
Modification: cleavage

Substrates and sites (the sources may list a subunit or partner of the modifying enzyme):
- F2RL1: Lys34 [SIGNOR; PMID 10978167]; Arg36 [SIGNOR; PMID 10978167]

Enzyme: PRSS1
Protein name: Serine protease 1